Target: LINGO1
Organism: Homo sapiens
Identifier: Q96FE5
Protein name: Leucine-rich repeat and immunoglobulin-like domain-containing nogo receptor-interacting protein 1

Regulation collected from pathway and interaction resources:
EFEMP2 (EGF-containing fibulin-like extracellular matrix protein 2) acts on LINGO1 [Cellinker, EMBRACE, Fantom5, HPRD, Ramilowski2015, SPIKE, iTALK; PMID 16189514, 16713569]
KRTAP4-12 (Keratin-associated protein 4-12) acts on LINGO1 [Cellinker, Fantom5, HPRD, Ramilowski2015, SPIKE, iTALK; PMID 16189514, 16713569]
OMG (Oligodendrocyte-myelin glycoprotein) activates LINGO1 [CellTalkDB, Fantom5, HPMR, Ramilowski2015, SIGNOR, Wang, connectomeDB2020, iTALK; PMID 14966521, 15694321]
RTN4 (Reticulon-4) activates LINGO1 [CellTalkDB, EMBRACE, Fantom5, HPMR, Ramilowski2015, SIGNOR, Wang, connectomeDB2020, iTALK; PMID 15694322, 15694321]
Transcription factors without a cited paper, each regulates transcription of LINGO1: E2F1 [PAZAR, RegNetwork, TRED, DoRothEA confidence A]
hsa-miR-15b-3p targets the mRNA of LINGO1 [miRTarBase; PMID 34187584]
Binding partners, no direction known: FBXW7 [HPRD, SPIKE; PMID 16169070]; NGFR [HINT, HPRD; PMID 14966521, 20659559]

Intercellular roles and location: adhesion, cell adhesion, cell surface, cell surface ligand, extracellular, intracellular, matrix adhesion, plasma membrane, plasma membrane transmembrane, receptor, transmembrane, transmembrane predicted
NetPath pathways: Brain-derived neurotrophic factor (BDNF)